MIR548J (Homo sapiens): relations recorded in Comparative Toxicogenomics Database

MIR548J is affected by decabromodiphenyl ether [PMID 34166751].